Target: HARS1
Organism: Homo sapiens
Identifier: P12081
Protein name: Histidine--tRNA ligase, cytoplasmic

Regulation collected from pathway and interaction resources:
Binding partners, no direction known: EEF1B2 [HPRD, SPIKE; PMID 11829477, 16189514]; EEF1G [HPRD, SPIKE; PMID 11829477, 16189514]; HARS1 [DIP, HINT; PMID 22958643, 25151410, 31501329]; RPL5 [HPRD, SPIKE; PMID 8049265, 16189514]; TARS1 [HPRD, SPIKE; PMID 8049265, 16189514]

Intercellular roles and location: intracellular